SUMO ligases
Signalling relations curated in SPIKE. Organism: Homo sapiens.
Including the E3sumo ligases and the SUMO E2enzyme UBC9 (UBE2I)

Family with members: PIAS1, PIAS2, PIAS3, PIAS4, UBE2I, TOPORS, RANBP2, CBX4
Downstream: SUMO ligases activates (+) TRAF6 by sumoylation [Pham 2008, PMID 18093978]
Downstream: SUMO ligases activates (+) XRCC4 by sumoylation [Yurchenko 2006, PMID 16478998]
Downstream: SUMO ligases activates (+) RORA by sumoylation [Hwang 2009, PMID 19041634]
Downstream: SUMO ligases activates (+) SMAD3 by sumoylation [Ohshima 2003, PMID 14514699]
Downstream: SUMO ligases activates (+) ZBTB16 by sumoylation [Kang 2003, PMID 14527952] [Kang 2008, PMID 18348865]
Downstream: SUMO ligases regulates (effect not stated) PML by sumoylation [Bernardi 2008, PMID 18931695]
Downstream: SUMO ligases activates (+) YAP1 by sumoylation [Lapi 2008, PMID 19111660]
Downstream: SUMO ligases activates (+) NKX2-5 by sumoylation [Wang 2008, PMID 18579533]
Downstream: SUMO ligases activates (+) NRIP1 by sumoylation [Rytinki 2008, PMID 18211901]
Downstream: SUMO ligases activates (+) RARA by sumoylation [Hwang 2009, PMID 19041634]
Downstream: SUMO ligases activates (+) SRF by sumoylation [Matsuzaki 2003, PMID 12788062]
Downstream: SUMO ligases inhibits (-) ELF4 by sumoylation [Suico 2006, PMID 16904644]